Signalling family: RA signalling
Organism: Mus musculus
Source: CellChatDB v2

Ligand -> receptor pairs (+ joins subunits):
- RA (made or released through Aldh1a1+Aldh1a7) -> Rara+Crabp2 (non-protein signaling)
- RA (made or released through Aldh1a1+Aldh1a7) -> Rara+Rxra+Crabp2 (non-protein signaling)
- RA (made or released through Aldh1a1+Aldh1a7) -> Rarb+Crabp2 (non-protein signaling)
- RA (made or released through Aldh1a1+Aldh1a7) -> Rarb+Rxrb+Crabp2 (non-protein signaling)
- RA (made or released through Aldh1a1+Aldh1a7) -> Rarg+Crabp2 (non-protein signaling)
- RA (made or released through Aldh1a1+Aldh1a7) -> Rarg+Rxrg+Crabp2 (non-protein signaling)
- RA (made or released through Aldh1a1+Aldh1a7) -> Rxra+Crabp2 (non-protein signaling)
- RA (made or released through Aldh1a1+Aldh1a7) -> Rxrb+Crabp2 (non-protein signaling)
- RA (made or released through Aldh1a1+Aldh1a7) -> Rxrg+Crabp2 (non-protein signaling)
- RA (made or released through Aldh1a1+Aldh1a7) -> Rorb (non-protein signaling)
- RA (made or released through Aldh1a2) -> Rara+Crabp2 (non-protein signaling)
- RA (made or released through Aldh1a2) -> Rara+Rxra+Crabp2 (non-protein signaling)
- RA (made or released through Aldh1a2) -> Rarb+Crabp2 (non-protein signaling)
- RA (made or released through Aldh1a2) -> Rarb+Rxrb+Crabp2 (non-protein signaling)
- RA (made or released through Aldh1a2) -> Rarg+Crabp2 (non-protein signaling)
- RA (made or released through Aldh1a2) -> Rarg+Rxrg+Crabp2 (non-protein signaling)
- RA (made or released through Aldh1a2) -> Rxra+Crabp2 (non-protein signaling)
- RA (made or released through Aldh1a2) -> Rxrb+Crabp2 (non-protein signaling)
- RA (made or released through Aldh1a2) -> Rxrg+Crabp2 (non-protein signaling)
- RA (made or released through Aldh1a2) -> Rorb (non-protein signaling)
- RA (made or released through Aldh1a3) -> Rara+Crabp2 (non-protein signaling)
- RA (made or released through Aldh1a3) -> Rara+Rxra+Crabp2 (non-protein signaling)
- RA (made or released through Aldh1a3) -> Rarb+Crabp2 (non-protein signaling)
- RA (made or released through Aldh1a3) -> Rarb+Rxrb+Crabp2 (non-protein signaling)
- RA (made or released through Aldh1a3) -> Rarg+Crabp2 (non-protein signaling)
- RA (made or released through Aldh1a3) -> Rarg+Rxrg+Crabp2 (non-protein signaling)
- RA (made or released through Aldh1a3) -> Rxra+Crabp2 (non-protein signaling)
- RA (made or released through Aldh1a3) -> Rxrb+Crabp2 (non-protein signaling)
- RA (made or released through Aldh1a3) -> Rxrg+Crabp2 (non-protein signaling)
- RA (made or released through Aldh1a3) -> Rorb (non-protein signaling)

Ligand-side genes: Aldh1a1 (Aldehyde dehydrogenase 1A1); Aldh1a2 (Retinal dehydrogenase 2); Aldh1a3 (Retinaldehyde dehydrogenase 3); Aldh1a7 (Aldehyde dehydrogenase, cytosolic 1)
Receptor genes: Crabp2 (Cellular retinoic acid-binding protein 2); Rara (Retinoic acid receptor alpha); Rarb (Retinoic acid receptor beta); Rarg (Retinoic acid receptor gamma); Rorb (Nuclear receptor ROR-beta); Rxra (Retinoic acid receptor RXR-alpha); Rxrb (Retinoic acid receptor RXR-beta); Rxrg (Retinoic acid receptor RXR-gamma)